iRM23NL: Genome-scale metabolic model of Rothia mucilaginosa DSM20746 (BioModels MODEL2310240001): Biosynthesis of unsaturated fatty acids
Organism: Rothia mucilaginosa ATCC 25296
2 reactions and 1 gene.

1. Fatty-acid-CoA thioesterase (hexadecanoate), EC 3.1.2.2, 3.1.2.22
   H2O + Palmitoyl-CoA (n-C16:0CoA) → CoA + H+ + Hexadecanoate (n-C16:0)  (cytosol)
   Genes: ROTMU0001_RS03385
   Rhea 16645, 16646; KEGG R01274; MetaNetX MNXR99131

2. Fatty-acid-CoA thioesterase (octadecanoate), EC 3.1.2.2
   H2O + Stearyl CoA n C180CoA → CoA + H+ + Octadecanoate (n-C18:0)  (cytosol)
   Genes: ROTMU0001_RS03385
   Rhea 30139, 30140; KEGG R08174; MetaNetX MNXR99133